# CCNT2 (cyclin T2)

Organism: Homo sapiens
Source: OmniPath curated transcription factor targets

Targets, with the resources that list them (183):
- ITGA5 (integrin subunit alpha 5): ENCODE-distal
- SULT2A1: ENCODE-distal
- HLF: ENCODE-distal
- FAM78A: ENCODE-proximal
- MYO7A: ENCODE-distal
- RHBG: ENCODE-distal
- SULT1A1: ENCODE-distal
- PRKAR2B: ENCODE-proximal
- HIRA: ENCODE-proximal
- ITPR1 (inositol 1,4,5-trisphosphate receptor type 1): ENCODE-distal
- SQSTM1: ENCODE-proximal
- C1R: ENCODE-distal
- TTR: ENCODE-distal
- TCF12 (transcription factor 12): ENCODE-distal
- CD7: ENCODE-distal
- FOXA2: ENCODE-distal
- RANBP1: ENCODE-proximal
- KLF10: ENCODE-proximal
- FMO5: ENCODE-distal
- TESC: ENCODE-distal
- SLC27A2: ENCODE-distal
- ASIC4: ENCODE-proximal
- CPN2: ENCODE-distal
- DCAF11: ENCODE-distal
- LZTR1: ENCODE-proximal
- GNB1L: ENCODE-proximal
- CES1 (carboxylesterase 1): ENCODE-distal
- MTHFR: ENCODE-proximal
- HSPA1A: ENCODE-proximal
- INSIG1: ENCODE-proximal
- FGL1: ENCODE-distal
- OPTN: ENCODE-distal
- DHRS13: ENCODE-proximal
- DYNC1H1: ENCODE-distal
- EDN1: ENCODE-distal
- FREM1: ENCODE-distal
- CCDC116: ENCODE-proximal
- FGFR3 (fibroblast growth factor receptor 3): ENCODE-distal
- VAPA: ENCODE-proximal
- DLK1: ENCODE-distal
- NAMPT: ENCODE-proximal
- GSE1 (Gse1 coiled-coil protein): ENCODE-proximal
- SEPTIN5: ENCODE-proximal
- MST1 (macrophage stimulating 1): ENCODE-distal
- SLC25A1: ENCODE-proximal
- SDF2L1: ENCODE-proximal
- PRAME: ENCODE-proximal
- TRIM50: ENCODE-distal
- FABP3: ENCODE-distal
- LIPC (lipase C, hepatic type): ENCODE-distal
- NFE2L2: ENCODE-proximal
- NFE2 (nuclear factor, erythroid 2): ENCODE-proximal
- DNAJB2: ENCODE-proximal
- UBC: ENCODE-proximal
- LYZ: ENCODE-distal
- YPEL1: ENCODE-proximal
- CCL14: ENCODE-distal
- YDJC: ENCODE-proximal
- LBR: ENCODE-proximal
- HSP90AB1 (heat shock protein 90 alpha family class B member 1): ENCODE-proximal
- ITIH2: ENCODE-distal
- RHOBTB3: ENCODE-proximal
- CPVL: ENCODE-distal
- SULT1A2 (sulfotransferase family 1A member 2): ENCODE-distal
- OAZ1: ENCODE-proximal
- PSMG1: ENCODE-proximal
- KLHL21: ENCODE-proximal
- NEK6: ENCODE-distal
- SLC39A5: ENCODE-distal
- ERBB3: ENCODE-distal
- HEPACAM: ENCODE-distal
- USP20: ENCODE-distal
- VEGFA: ENCODE-proximal
- KLHL22: ENCODE-proximal
- ZIM2 (zinc finger imprinted 2): ENCODE-distal
- PTGS1: ENCODE-distal
- RTL10: ENCODE-proximal
- ASPSCR1: ENCODE-distal
- PPM1F: ENCODE-proximal
- HYAL1: ENCODE-distal
- SLC2A5: ENCODE-distal
- NOTUM: ENCODE-distal
- SELENOP: ENCODE-distal
- ARHGEF10L: ENCODE-distal
- MTTP: ENCODE-distal
- VARS1 (valyl-tRNA synthetase 1): ENCODE-proximal
- THAP7: ENCODE-proximal
- TP53BP2: ENCODE-proximal
- BCR: ENCODE-proximal
- ESYT2: ENCODE-proximal
- GPX2: ENCODE-distal
- ABCB4: ENCODE-distal
- NR1D2: ENCODE-proximal
- ACTB: ENCODE-proximal
- FAM3C: ENCODE-proximal
- SGK1: ENCODE-distal
- ABHD5: ENCODE-proximal
- LGR5: ENCODE-distal
- SOAT2: ENCODE-distal
- G6PC1: ENCODE-distal
- EGR1: ENCODE-proximal
- B3GALT4: ENCODE-proximal
- TANGO2: ENCODE-proximal
- PHF19: ENCODE-proximal
- PI4KA: ENCODE-proximal
- FAM174C: ENCODE-proximal
- ELOVL2: ENCODE-distal
- LRRC32: ENCODE-distal
- CA5A: ENCODE-distal
- CLCN6: ENCODE-proximal
- SYPL1: ENCODE-proximal
- BRCA1: ENCODE-distal
- DHRS2: ENCODE-distal
- SLC40A1: ENCODE-distal
- ADARB1: ENCODE-proximal
- CIDEB: ENCODE-distal
- DPEP1: ENCODE-distal
- MOGAT2: ENCODE-distal
- IGSF1: ENCODE-distal
- INSIG2: ENCODE-distal
- ANKRD30BL (ankyrin repeat domain 30B like): ENCODE-proximal
- DNAJB1 (DnaJ heat shock protein family (Hsp40) member B1): ENCODE-proximal
- CEACAM1 (CEA cell adhesion molecule 1): ENCODE-distal
- PPIL2: ENCODE-proximal
- LBH: ENCODE-distal
- CEMIP: ENCODE-distal
- ISM2: ENCODE-distal
- GP1BB: ENCODE-proximal
- KDM7A: ENCODE-proximal
- TTC39B: ENCODE-distal
- ALDOC (aldolase, fructose-bisphosphate C): ENCODE-distal
- IL13RA2: ENCODE-distal
- ETFB: ENCODE-distal
- DGCR8: ENCODE-proximal
- LEAP2: ENCODE-distal
- PPOX: ENCODE-proximal
- FN1: ENCODE-distal
- FABP1: ENCODE-distal
- SERPINF2: ENCODE-distal
- MRPL40: ENCODE-proximal
- COL9A3: ENCODE-distal
- TMEM37: ENCODE-distal
- DDAH2: ENCODE-proximal
- HP: ENCODE-distal
- LYL1: ENCODE-proximal
- BHLHE40: ENCODE-proximal
- HERC1 (HECT and RLD domain containing E3 ubiquitin protein ligase family member 1): ENCODE-proximal
- NEK3: ENCODE-distal
- NUP214: ENCODE-proximal
- PCSK6: ENCODE-distal
- HNMT: ENCODE-distal
- QKI: ENCODE-distal
- HSPA1B (heat shock protein family A (Hsp70) member 1B): ENCODE-proximal
- ADH6: ENCODE-distal
- CRKL: ENCODE-proximal
- AKR1C1 (aldo-keto reductase family 1 member C1): ENCODE-distal
- NKD1: ENCODE-distal
- SNAP29: ENCODE-proximal
- GLB1 (galactosidase beta 1): ENCODE-proximal
- FASTK: ENCODE-proximal
- APOH (apolipoprotein H): ENCODE-distal
- SDE2: ENCODE-proximal
- ASGR2: ENCODE-distal
- PDGFRB: ENCODE-distal
- SULT1A4: ENCODE-distal
- PMF1: ENCODE-proximal
- ETV4: ENCODE-distal
- RBPJ: ENCODE-distal
- LSR: ENCODE-distal
- AGT (angiotensinogen): ENCODE-distal
- JUND: ENCODE-proximal
- PECR: ENCODE-distal
- AOC3: ENCODE-distal
- WASL: ENCODE-proximal
- MAPK1: ENCODE-proximal
- CACNA2D4 (calcium voltage-gated channel auxiliary subunit alpha2delta 4): ENCODE-distal
- ANK1: ENCODE-proximal
- TRMT2A: ENCODE-proximal
- IER5: ENCODE-proximal
- PIM1: ENCODE-proximal
- EBI3: ENCODE-distal
- SLC13A5: ENCODE-distal
- DDIT4 (DNA damage inducible transcript 4): ENCODE-proximal
